MNXR102334: Phosphatidylinositol 4-phosphate nuclear transport (diffusion)

Reaction: 1-Phosphatidyl-1D-myo-inositol 4-phosphate (Homo sapiens) (MNXM1103886) [side 1] = 1-Phosphatidyl-1D-myo-inositol 4-phosphate (Homo sapiens) (MNXM1103886) [side 2]
Mass and charge balanced. Transport between compartments.

The same reaction in each source database:
- BiGG PAIL4P_HStn (Phosphatidylinositol 4-phosphate nuclear transport (diffusion)): 1-Phosphatidyl-1D-myo-inositol 4-phosphate (Homo sapiens) [nucleus] = 1-Phosphatidyl-1D-myo-inositol 4-phosphate (Homo sapiens) [cytosol]
